Sh2d1a: innate immunity interactions
Curated in InnateDB. Organism: Mus musculus.

Sh2d1a interacts with Cd22 (physical association). coimmunoprecipitation, B cell, spleen, PMID 19150402
Sh2d1a interacts with Prkcq (physical association; Prkcq dna). anti bait coimmunoprecipitation, thymocyte, thymus, PMID 20668219